Organism: Thermomicrobium roseum (strain ATCC 27502 / DSM 5159 / P-2)

Sub-pathway: L-histidine from 5-phospho-alpha-D-ribose 1-diphosphate
Step 4 of 9: 1-(5-phosphoribosyl)-5-[(5-phosphoribosylamino)methylideneamino] imidazole-4-carboxamide isomerase, gene hisA (trd_0181), UniProt B9KXJ4, EC 5.3.1.16
  1-(5-phospho-beta-D-ribosyl)-5-[(5-phospho-beta-D-ribosylamino)methylideneamino]imidazole-4-carboxamide = 5-[(5-phospho-1-deoxy-D-ribulos-1-ylimino)methylamino]-1-(5-phospho-beta-D-ribosyl)imidazole-4-carboxamide [RHEA:15469]
  Location: Cytoplasm
  Evidence for the pathway: by sequence model
Step 5 of 9: Imidazole glycerol phosphate synthase subunit HisF, gene hisF (trd_0183), UniProt B9KXJ6, EC 4.3.2.10
  5-[(5-phospho-1-deoxy-D-ribulos-1-ylimino)methylamino]-1-(5-phospho-beta-D-ribosyl)imidazole-4-carboxamide + L-glutamine = D-erythro-1-(imidazol-4-yl)glycerol 3-phosphate + 5-amino-1-(5-phospho-beta-D-ribosyl)imidazole-4-carboxamide + L-glutamate + H(+) [RHEA:24793]
  Location: Cytoplasm
  Evidence for the pathway: by sequence model

Pathway: L-histidine biosynthesis (amino-acid biosynthesis) in Thermomicrobium roseum (strain ATCC 27502 / DSM 5159 / P-2).
